SynGO synapse annotation of Lrfn4
Organism: Mus musculus
Type: Gene Ontology causal activity model
Rationale: LRFN4 expressed in nonneural cells induce presynaptic differentiation in contacting axons. LRFN4 induce excitatory and inhibitory presynaptic protein clustering. LRFN4 induce the uptake of synaptotagmin lumenal domain antibodies in contacting axons of cocultured neurons. Overexpression of LRFN4 in cultured neurons increases the amount of presynaptic contacts. Overexpression of LRFN4 in cultured neurons increases the amount of excitatory and inhibitory presynaptic contacts.. Experimental description: Materials and Methods Neuron culture, transfection, and immunocytochemistry. Primary hippocampal cultures were prepared from embryonic day 18 rat hippocampi. cDNA constructs. Full-length human SALM1 (aa 1-788), rat SALM2 (aa 1-766), mouse SALM3 (aa 1-636), mouse SALM4 (aa 1-626), and mouse SALM5 (aa 1-719) were subcloned into pEGFP-N1 vector (Clontech).
Gene products: Lrfn4

Annotated activities:
1. activity of Lrfn4 [cell-based assay, confocal microscopy, over expression analysis: PMID 20410109]
   part of: synaptic membrane adhesion (occurs in hippocampal formation) [PMID 20410109]